bcl2l10 (ZFIN:ZDB-GENE-030825-2)
GO-CAM causal activity model. Organism: Danio rerio.

Annotated activities:
- bcl2l10 acts causally upstream of or within calcium-mediated signaling [mutant phenotype: PMID 24518293]
- bcl2l10 acts causally upstream of or within regulation of release of sequestered calcium ion into cytosol [mutant phenotype: PMID 21571223]
- bcl2l10 acts causally upstream of or within negative regulation of apoptotic process [mutant phenotype: PMID 16282981]
- bcl2l10 acts causally upstream of or within epiboly [mutant phenotype: PMID 24518293]
- bcl2l10 acts causally upstream of or within gastrulation [genetic interaction: PMID 16282981]
- bcl2l10 acts causally upstream of or within somitogenesis [mutant phenotype: PMID 16282981]
- bcl2l10 has protein binding; input bcl2l16 [physical interaction: PMID 24778760]
Other statements:
- bcl2l10 (located in mitochondrion) [direct assay: PMID 16282981]